JAM3 (junctional adhesion molecule 3)
Signalling relations curated in SPIKE. Organism: Homo sapiens.

- Interacts with: PARD3 [PMID 17057644]